The Multifaceted Impact of Peroxiredoxins on Aging and Disease
The Multifaceted Impact of Peroxiredoxins on Aging and Disease. Svetlana N. Radyuk, et al. Antioxid Redox Signal. 2018 Nov 1;29(13):1293-1311. PMC6157437, FIG. 5.

Activating (pink) and inhibiting (blue) effects of Prxs on carcinogenesis depend on cell type and the interplay between different pathways. In breast cancer cells, Prx1 protects PTEN phosphatase from oxidation and thus inactivation; PTEN in turn controls Akt activation and suppresses tumor development (). In lung cancer cells, Prx1 suppresses activation of extracellular signal-regulated kinase (ERK)/cyclin D1 pathway by inhibiting phosphorylation of ERK (). In hepatocytes, both Prx1 and Prx2 induce activation of ERK, and Prx1 also increases Nrf2 signaling (, ). The activity of ERK is controlled through the status of specific tyrosine and threonine residues that can be phosphorylated by MEK1/2 kinases or dephosphorylated by MAP kinase phosphatases MKP1/DUSP1 (). Prxs may affect different targets in different tissues, and thus have opposite effects on activation of the ERK/cyclin D1 or Nrf2 pathways, ultimately promoting either cell proliferation or cell death. Nrf2, nuclear erythroid 2-related factor 2. To see this illustration in color, the reader is referred to the web version of this article at www.liebertpub.com/ars
